Relations of Homo sapiens PRY2 in Comparative Toxicogenomics Database, through Pathway Commons
Gene-to-gene relations here were derived automatically, often by joining two papers through a shared chemical. They need not mean that one gene acts on the other.

PRY2 is affected by CGP 52608 [PMID 28238834]; aflatoxin B1 [PMID 27153756]; paracetamol [PMID 26690555]; silicon dioxide [PMID 25895662].
PRY2 is in a complex with RORA.